RHEA:47096: trans,polycis-decaprenyl diphosphate synthase

Enzyme classification: EC 2.5.1.86, trans,polycis-decaprenyl diphosphate synthase
Equation: (2Z,6E)-farnesyl diphosphate + 7 isopentenyl diphosphate = (2Z,6Z,10Z,14Z,18Z,22Z,26Z,30Z,34E)-decaprenyl diphosphate + 7 diphosphate
Left side:
- (2Z,6E)-farnesyl diphosphate [2-cis,6-trans-farnesyl diphosphate(3−)]: CHEBI:162247; formula C15H25O7P2, charge -3; SMILES CC(C)=CCC/C(C)=C/CC/C(C)=C\COP(=O)([O-])OP(=O)([O-])[O-]
- 7 x isopentenyl diphosphate [isopentenyl diphosphate(3−)]: CHEBI:128769; formula C5H9O7P2, charge -3; SMILES C=C(C)CCOP(=O)([O-])OP(=O)([O-])[O-]
Right side:
- (2Z,6Z,10Z,14Z,18Z,22Z,26Z,30Z,34E)-decaprenyl diphosphate [(2Z,6Z,10Z,14Z,18Z,22Z,26Z,30Z,34E)-decaprenyl diphosphate(3−)]: CHEBI:87356; formula C50H81O7P2, charge -3; SMILES CC(C)=CCC/C(C)=C/CC/C(C)=C\CC/C(C)=C\CC/C(C)=C\CC/C(C)=C\CC/C(C)=C\CC/C(C)=C\CC/C(C)=C\CC/C(C)=C\COP(=O)([O-])OP(=O)([O-])[O-]
- 7 x diphosphate [diphosphate(3−)]: CHEBI:33019; formula HO7P2, charge -3; SMILES O=P([O-])([O-])OP(=O)([O-])O
Reaction SMILES (left to right): CC(C)=CCC/C(C)=C/CC/C(C)=C\COP(=O)([O-])OP(=O)([O-])[O-].C=C(C)CCOP(=O)([O-])OP(=O)([O-])[O-].C=C(C)CCOP(=O)([O-])OP(=O)([O-])[O-].C=C(C)CCOP(=O)([O-])OP(=O)([O-])[O-].C=C(C)CCOP(=O)([O-])OP(=O)([O-])[O-].C=C(C)CCOP(=O)([O-])OP(=O)([O-])[O-].C=C(C)CCOP(=O)([O-])OP(=O)([O-])[O-].C=C(C)CCOP(=O)([O-])OP(=O)([O-])[O-]>>CC(C)=CCC/C(C)=C/CC/C(C)=C\CC/C(C)=C\CC/C(C)=C\CC/C(C)=C\CC/C(C)=C\CC/C(C)=C\CC/C(C)=C\CC/C(C)=C\COP(=O)([O-])OP(=O)([O-])[O-].O=P([O-])([O-])OP(=O)([O-])O.O=P([O-])([O-])OP(=O)([O-])O.O=P([O-])([O-])OP(=O)([O-])O.O=P([O-])([O-])OP(=O)([O-])O.O=P([O-])([O-])OP(=O)([O-])O.O=P([O-])([O-])OP(=O)([O-])O.O=P([O-])([O-])OP(=O)([O-])O
Status: approved, chemically balanced.
Cross-references: MetaCyc RXN-11023; KEGG R09244

Enzymes curated in Swiss-Prot (5 proteins, 5 organisms):
- Mycobacterium bovis (strain ATCC BAA-935 / AF2122/97): uppS, Decaprenyl diphosphate synthase (P60478)
- Mycobacterium leprae (strain TN): uppS, Decaprenyl diphosphate synthase (P38119)
- Mycobacterium tuberculosis (strain ATCC 25618 / H37Rv): uppS, Decaprenyl diphosphate synthase (P9WFF7)
- Mycobacterium tuberculosis (strain CDC 1551 / Oshkosh): uppS, Decaprenyl diphosphate synthase (P9WFF6)
- Mycolicibacterium smegmatis (strain ATCC 700084 / mc(2)155) (Mycobacterium smegmatis): uppS, Decaprenyl diphosphate synthase (A0R0S4)

Literature: PMID:18597781, PMID:15516568, PMID:11004176
